Compound: (+)-Atherospermoline
KEGG compound C11141

Properties:
Formula: C36H38N2O6
Exact mass: 594.2730
Mol weight: 594.69

Classification:
Phytochemical compounds > Alkaloids > Alkaloids derived from tyrosine > Isoquinoline alkaloids

Cross-references:
CAS: 21008-67-3
PubChem: 13323
ChEBI: 10
KNApSAcK: C00001814
NIKKAJI: J897.104H
